sedoheptulose bisphosphate bypass

Organism: Escherichia coli K-12 MG1655
Source: EcoCyc 27.1

Reactions in order:
1. D-sedoheptulose 7-phosphate + ATP => H+ + D-sedoheptulose-1,7-bisphosphate + ADP (EC 2.7.1; RXN0-6541)
   enzyme: sedoheptulose-7-phosphate kinase, encoded by pfkA (b3916); evidence: experimental, PMID 19756045
2. D-sedoheptulose-1,7-bisphosphate <=> glycerone phosphate + D-erythrose 4-phosphate (EC 4.1.2.13; SEDOBISALDOL-RXN)
   enzyme: sedoheptulose bisphosphate aldolase, encoded by fbaA (b2925); evidence: experimental, PMID 19756045

Genes (2): pfkA, fbaA

Identifier: PWY0-1517
Pathway class: Generation of Precursor Metabolites and Energy
Linked pathways: glycerone phosphate -> glycolysis I (from glucose 6-phosphate); D-erythrose 4-phosphate -> pentose phosphate pathway (non-oxidative branch) I; D-sedoheptulose 7-phosphate -> pentose phosphate pathway (non-oxidative branch) I
Evidence: experimental
References: PMID 19756045

Summary:
Accumulation of D-sedoheptulose 7-phosphate, an intermediate of the pentose phosphate pathway (non-oxidative branch) I, leads to its utilization via the sedoheptulose bisphospate bypass pathway, described here. The pathway was discovered due to the unexpected near-wild type growth of a talA talB double null mutant on xylose [PMID 19756045].

6-Phosphofructokinase I is able to phosphorylate D-sedoheptulose 7-phosphate, producing D-sedoheptulose-1,7-bisphosphate, which is in turn split into glycerone phosphate and D-erythrose 4-phosphate by fructose bisphosphate aldolase.
